HypR regulon
Shewanella oneidensis MR-1, RegPrecise 3

Biological process: Proline and 4-hydrohyproline utilization
Effector: Proline; 4-hydroxyproline
Regulator family: GntR/Others
Regulator locus tag: SO2852
Regulog: HypR - Shewanellaceae
Regulator type: Transcription factor
Regulation mode: activator (repressor)
Size: 1 genes in 1 operons
Method: comparative genomics reconstruction; positions are relative to the first gene's start codon

Regulated operons:
- putA. Site: ATTGTATACAAA at -92 (score 5.4). Genes: putA (SO3774): Proline dehydrogenase (EC 1.5.99.8) (Proline oxidase) / Delta-1-pyrroline-5-carboxylate dehydrogenase (EC 1.5.1.12).
